Reaction: D-arabinitol (MNXM1018) + NADP(+) (MNXM5) = aldehydo-D-arabinose (MNXM1369503) + H(+) (MNXM1) + NADPH (MNXM738702)
Mass and charge balanced.
Compounds:
- D-arabinitol (MNXM1018; chebi:18333), C5H12O5, charge 0, SMILES OC[C@@H](O)C(O)[C@H](O)CO
- NADP(+) (MNXM5; chebi:58349), C21H25N7O17P3, charge -3, SMILES NC(=O)C1=CC=C[N+]([C@@H]2O[C@H](COP(=O)([O-])OP(=O)([O-])OC[C@H]3O[C@@H](N4C=NC5=C4N=CN=C5N)[C@H](OP(=O)([O-])[O-])[C@@H]3O)[C@@H](O)[C@H]2O)=C1
- aldehydo-D-arabinose (MNXM1369503; chebi:46983), C5H10O5, charge 0, SMILES O=C[C@@H](O)[C@H](O)[C@H](O)CO
- H(+) (MNXM1; mnx:PROTON), H, charge 1, SMILES [H+]
- NADPH (MNXM738702; chebi:57783), C21H26N7O17P3, charge -4, SMILES NC(=O)C1=CN([C@@H]2O[C@H](COP(=O)([O-])OP(=O)([O-])OC[C@H]3O[C@@H](N4C=NC5=C4N=CN=C5N)[C@H](OP(=O)([O-])[O-])[C@@H]3O)[C@@H](O)[C@H]2O)C=CC1

The same reaction in each source database:
- MetaCyc: D-arabinitol + NADP+ <= D-arabinose + NADPH + H+
- SABIO-RK: H+ + NADPH + D-Arabinose = NADP+ + D-Arabitol

Names: aldose reductase
EC numbers: 1.1.1.21 (aldose reductase)
Source identifiers: MetaCyc RXN-22816, SABIO-RK 11289
MetaNetX MNXR130385
